Reaction: BglP-EIIA (MNXM6191) + Mal-EIIBC-phosphate (MNXM7503) = BglP-EIIA-phosphate (MNXM6192) + Mal-EIIBC (MNXM7502)
Not balanced or not checked.
Compounds:
- BglP-EIIA (MNXM6191; seedM:cpd16152)
- Mal-EIIBC-phosphate (MNXM7503; seedM:cpd16157)
- BglP-EIIA-phosphate (MNXM6192; seedM:cpd16154)
- Mal-EIIBC (MNXM7502; seedM:cpd16156)

The same reaction in each source database:
- ModelSEED: BglP-EIIA-phosphate + Mal-EIIBC = BglP-EIIA + Mal-EIIBC-phosphate

Names: rbs_195

Source identifiers: ModelSEED rxn11074
MetaNetX MNXR136461
